Cisplatin (part 31 of 34)
Homo sapiens, Comparative Toxicogenomics Database, MeSH D002945

- Cisplatin affects micronucleus organization, in Reticulocytes, Micronuclei, Chromosome-Defective (PMID 24798381)
- Cisplatin affects micronucleus organization, in Hematopoietic Stem Cells, Micronuclei, Chromosome-Defective (PMID 24798381)
- Cisplatin results in increased mitochondrial depolarization, in Bone and Bones, Cell Line, Tumor, Mitochondria (PMID 32762018)
- Cisplatin results in decreased mitochondrial DNA replication, in Chondrocytes, Cell Line, Transformed, Mitochondria (PMID 37497868)
- PPARGC1A protein affects the reaction [SRT1720 inhibits the reaction [Cisplatin results in decreased mitochondrial DNA replication]], in Chondrocytes, Cell Line, Transformed, Mitochondria (PMID 37497868)
- SRT1720 inhibits the reaction [Cisplatin results in decreased mitochondrial DNA replication], in Chondrocytes, Cell Line, Transformed, Mitochondria (PMID 37497868)
- Berberine promotes the reaction [Cisplatin results in decreased mitochondrion organization], in Lung, Cell Line, Tumor, Mitochondria (PMID 36070022)
- Cisplatin results in decreased mitochondrion organization, in Lung, Cell Line, Tumor, Mitochondria (PMID 36070022)
- Cisplatin results in decreased mitochondrion organization, in Colon, Cell Line, Tumor, Mitochondria (PMID 39053794)
- Cisplatin results in decreased mitochondrion organization, in Kidney Tubules, Proximal, Cell Line, Transformed, Mitochondria (PMID 39182635)
- [Cisplatin results in decreased mitochondrion organization] which results in decreased abundance of red dye CMXRos, in Colon, Cell Line, Tumor, Mitochondria (PMID 39053794)
- ferrostatin-1 inhibits the reaction [[[Ropivacaine co-treated with Cisplatin] results in decreased mitochondrion organization] which results in decreased abundance of red dye CMXRos], in Colon, Cell Line, Tumor, Mitochondria (PMID 39053794)
- ferrostatin-1 inhibits the reaction [[[Ropivacaine results in increased susceptibility to Cisplatin] which results in decreased mitochondrion organization] which results in decreased abundance of red dye CMXRos], in Colon, Cell Line, Tumor, Mitochondria (PMID 39053794)
- liproxstatin-1 inhibits the reaction [[[Ropivacaine co-treated with Cisplatin] results in decreased mitochondrion organization] which results in decreased abundance of red dye CMXRos], in Colon, Cell Line, Tumor, Mitochondria (PMID 39053794)
- liproxstatin-1 inhibits the reaction [[[Ropivacaine results in increased susceptibility to Cisplatin] which results in decreased mitochondrion organization] which results in decreased abundance of red dye CMXRos], in Colon, Cell Line, Tumor, Mitochondria (PMID 39053794)
- [Ropivacaine co-treated with Cisplatin] results in decreased mitochondrion organization, in Colon, Cell Line, Tumor, Mitochondria (PMID 39053794)
- [[Ropivacaine co-treated with Cisplatin] results in decreased mitochondrion organization] which results in decreased abundance of red dye CMXRos, in Colon, Cell Line, Tumor, Mitochondria (PMID 39053794)
- [Ropivacaine results in increased susceptibility to Cisplatin] which results in decreased mitochondrion organization, in Colon, Cell Line, Tumor, Mitochondria (PMID 39053794)
- [[Ropivacaine results in increased susceptibility to Cisplatin] which results in decreased mitochondrion organization] which results in decreased abundance of red dye CMXRos, in Colon, Cell Line, Tumor, Mitochondria (PMID 39053794)
- Cisplatin affects mitotic cell cycle, in HL-60 Cells (PMID 33522649)
- Cisplatin affects mitotic cell cycle, in HeLa Cells (PMID 33522649)
- Cisplatin affects mitotic cell cycle, in HCT116 Cells (PMID 34126102)
- Cisplatin affects mitotic cell cycle process, in A549 Cells (PMID 28371273)
- Cisplatin affects mitotic cell cycle process, in Breast, Cell Line, Tumor (PMID 37760451)
- Cisplatin affects mitotic cell cycle process, in Lung, Cell Line, Tumor (PMID 36425765)
- Cisplatin affects mitotic cell cycle process, in Hep G2 Cells (PMID 39461470)
- Cisplatin affects mitotic cell cycle process, in Hepatocytes, Cell Line, Tumor (PMID 39461470)
- [Cisplatin affects mitotic cell cycle process] which results in decreased mitotic S phase, in Hepatocytes, Cell Line, Tumor (PMID 39461470)
- [Cisplatin affects mitotic cell cycle process] which results in increased mitotic S phase, in Intestine, Large, Cell Line, Tumor (PMID 31255669)
- [Cisplatin affects mitotic cell cycle process] which results in increased mitotic S phase, in Breast, Cell Line, Tumor (PMID 37760451)
- [Cisplatin affects mitotic cell cycle process] which results in increased mitotic S phase, in Hep G2 Cells (PMID 39461470)
- [Cisplatin co-treated with S63845] affects mitotic cell cycle process, in Breast, Cell Line, Tumor (PMID 37760451)
- [[Cisplatin co-treated with S63845] affects mitotic cell cycle process] which results in increased mitotic S phase, in Breast, Cell Line, Tumor (PMID 37760451)
- FEN1 protein affects the reaction [Cisplatin affects mitotic cell cycle process], in A549 Cells (PMID 28371273)
- isoliensinine promotes the reaction [[Cisplatin affects mitotic cell cycle process] which results in increased mitotic S phase], in Intestine, Large, Cell Line, Tumor (PMID 31255669)
- MAPK15 protein affects the reaction [TNF protein affects the reaction [Cisplatin affects mitotic cell cycle process]], in Lung, Cell Line, Tumor (PMID 36425765)
- selenocystine inhibits the reaction [[Cisplatin affects mitotic cell cycle process] which results in decreased mitotic S phase], in Hepatocytes, Cell Line, Tumor (PMID 39461470)
- selenocystine inhibits the reaction [[Cisplatin affects mitotic cell cycle process] which results in increased mitotic S phase], in Hep G2 Cells (PMID 39461470)
- TNF protein affects the reaction [Cisplatin affects mitotic cell cycle process], in Lung, Cell Line, Tumor (PMID 36425765)
- [Cisplatin results in increased negative regulation of mitotic cell cycle] which results in increased mitotic G1 phase, in Lung, Cell Line, Tumor (PMID 25979647)
- [[Gefitinib co-treated with Cisplatin] results in increased negative regulation of mitotic cell cycle] which results in increased mitotic G1 phase, in Lung, Cell Line, Tumor (PMID 25979647)
- [Cisplatin results in decreased positive regulation of mitotic cell cycle phase transition] which results in increased mitotic S phase, in Neural Stem Cells, Cell Line, Tumor (PMID 27840903)
- [Cisplatin results in increased negative regulation of mitotic cell cycle] which results in decreased mitotic S phase, in A549 Cells (PMID 32562082)
- [Cisplatin results in increased negative regulation of mitotic cell cycle] which results in increased mitotic S phase, in HeLa Cells (PMID 31303961)
- [Cisplatin results in increased negative regulation of mitotic cell cycle] which results in increased mitotic S phase, in Cervix Uteri, Cell Line, Transformed (PMID 31303961)
- N-(oxo-5,6-dihydrophenanthridin-2-yl)-N,N-dimethylacetamide hydrochloride promotes the reaction [[Cisplatin results in increased negative regulation of mitotic cell cycle] which results in increased mitotic S phase], in HeLa Cells (PMID 31303961)
- N-(oxo-5,6-dihydrophenanthridin-2-yl)-N,N-dimethylacetamide hydrochloride promotes the reaction [[Cisplatin results in increased negative regulation of mitotic cell cycle] which results in increased mitotic S phase], in Cervix Uteri, Cell Line, Transformed (PMID 31303961)
- ARIH1 protein affects the reaction [Cisplatin results in increased mRNA cap binding], in MCF-7 Cells (PMID 25624349)
- ARIH1 protein affects the reaction [Cisplatin results in increased mRNA cap binding], in Cell Line, Tumor (PMID 25624349)
- Cisplatin results in increased mRNA cap binding, in MCF-7 Cells (PMID 25624349)
- Cisplatin results in increased mRNA cap binding, in Cell Line, Tumor (PMID 25624349)
- Cisplatin results in increased NAD metabolic process, in Kidney Tubules, Proximal, Epithelial Cells, Cell Line, Transformed (PMID 27722009)
- [Cisplatin results in increased NAD metabolic process] which results in decreased abundance of NAD, in Kidney Tubules, Proximal, Epithelial Cells, Cell Line, Transformed (PMID 27722009)
- N-(oxo-5,6-dihydrophenanthridin-2-yl)-N,N-dimethylacetamide hydrochloride inhibits the reaction [Cisplatin results in increased NAD metabolic process], in Kidney Tubules, Proximal, Epithelial Cells, Cell Line, Transformed (PMID 27722009)
- N-(oxo-5,6-dihydrophenanthridin-2-yl)-N,N-dimethylacetamide hydrochloride inhibits the reaction [[Cisplatin results in increased NAD metabolic process] which results in decreased abundance of NAD], in Kidney Tubules, Proximal, Epithelial Cells, Cell Line, Transformed (PMID 27722009)
- [ceric oxide co-treated with Cisplatin] results in decreased necrotic cell death, in A549 Cells (PMID 29879412)
- Cisplatin results in increased necrotic cell death, in Monocytes (PMID 31271808)
- Cisplatin results in increased necrotic cell death, in Kidney Tubules, Proximal, Cell Line (PMID 25806124)
- Cisplatin results in increased necrotic cell death, in Cervix Uteri, Cell Line, Tumor (PMID 36336213)
- N-(oxo-5,6-dihydrophenanthridin-2-yl)-N,N-dimethylacetamide hydrochloride inhibits the reaction [Cisplatin results in increased necrotic cell death], in Kidney Tubules, Proximal, Cell Line (PMID 25806124)
- plumbagin inhibits the reaction [Cisplatin results in increased necrotic cell death], in Cervix Uteri, Cell Line, Tumor (PMID 36336213)
- [[Cisplatin results in decreased response to cisplatin] which results in decreased expression of MIR625 mRNA] which results in increased negative regulation of apoptotic process, in Lung, Cell Line, Tumor (PMID 34664776)
- [[Cisplatin results in decreased response to cisplatin] which results in increased expression of SNAP47 mRNA alternative form] which results in increased negative regulation of apoptotic process, in Lung, Cell Line, Tumor (PMID 34664776)
- [[Cisplatin results in decreased response to cisplatin] which results in increased expression of WEE1 protein] which results in increased negative regulation of apoptotic process, in Lung, Cell Line, Tumor (PMID 34664776)
- [NFE2L2 protein results in decreased susceptibility to Cisplatin] which results in increased negative regulation of apoptotic process, in Lung, Cell Line, Tumor (PMID 33148531)
- trigonelline inhibits the reaction [[NFE2L2 protein results in decreased susceptibility to Cisplatin] which results in increased negative regulation of apoptotic process], in Lung, Cell Line, Tumor (PMID 33148531)
- Cisplatin results in increased negative regulation of ATP biosynthetic process, in Intestines, Jejunum, Spheroids, Cellular (PMID 37660997)
- [ZNF609 modified form results in increased negative regulation of cell cycle G1/S phase transition] which results in decreased susceptibility to Cisplatin, in Cell Line, Tumor, Urinary Bladder (PMID 35567596)
- [cerous chloride co-treated with Cisplatin] results in increased negative regulation of cell cycle phase transition, in MDA-MB-231 Cells (PMID 38253231)
- [lanthanum chloride co-treated with Cisplatin] results in increased negative regulation of cell cycle phase transition, in MDA-MB-231 Cells (PMID 38253231)
- Cisplatin results in increased negative regulation of cell growth, in Kidney Tubules, Proximal (PMID 37087747)
- madecassoside inhibits the reaction [Cisplatin results in increased negative regulation of cell growth], in Kidney Tubules, Proximal (PMID 37087747)
- [Betulinic Acid analog binds to Cisplatin] which results in increased negative regulation of cell migration, in Neuroglia, Cell Line, Tumor (PMID 31586452)
- [Glycyrrhizic Acid co-treated with Cisplatin] results in increased negative regulation of cell migration, in Ovary, Cell Line, Tumor (PMID 37659683)
- Acetylcysteine inhibits the reaction [[fangchinoline co-treated with Cisplatin] results in increased negative regulation of cell population proliferation], in Lung, Cell Line, Tumor (PMID 37689368)
- [Betulinic Acid analog binds to Cisplatin] which results in increased negative regulation of cell population proliferation, in Neuroglia, Cell Line, Tumor (PMID 31586452)
- [[Betulinic Acid analog binds to Cisplatin] which results in increased response to radiation] which results in increased negative regulation of cell population proliferation, in Neuroglia, Cell Line, Tumor (PMID 31586452)
- CDKN2B-AS1 inhibits the reaction [Cisplatin results in increased negative regulation of cell population proliferation], in Nasopharynx, Epithelium, Cell Line, Tumor (PMID 28117929)
- Chloroquine promotes the reaction [Cisplatin results in increased negative regulation of cell population proliferation], in Stomach, Cell Line, Tumor, Heterografts (PMID 25987058)
- [Chlorpyrifos co-treated with decamethrin co-treated with polymarcine co-treated with Glyphosate] inhibits the reaction [Cisplatin results in increased negative regulation of cell population proliferation], in Neuroglia, Cell Line, Tumor (PMID 32800223)
- Cisplatin affects negative regulation of cell population proliferation, in Skin, Cell Line, Tumor (PMID 24196280)
- [Cisplatin co-treated with cordycepin] results in increased negative regulation of cell population proliferation, in Lung, Cell Line, Tumor, A549 Cells (PMID 33520990)
- Cisplatin promotes the reaction [CP-673,451 results in increased negative regulation of cell population proliferation], in A549 Cells (PMID 29857117)
- Cisplatin results in increased negative regulation of cell population proliferation, in Nasopharynx, Epithelium, Cell Line, Tumor (PMID 28117929)
- Cisplatin results in increased negative regulation of cell population proliferation, in Esophagus, Epithelial Cells, Cell Line, Tumor (PMID 28914995)
- Cisplatin results in increased negative regulation of cell population proliferation, in A549 Cells (PMID 29857117, 33785417, 34157415)
- Cisplatin results in increased negative regulation of cell population proliferation, in HeLa Cells (PMID 30506648, 31101655)
- Cisplatin results in increased negative regulation of cell population proliferation, in Neuroglia, Cell Line, Tumor (PMID 31586452, 32800223)
- Cisplatin results in increased negative regulation of cell population proliferation, in Intestine, Large, Cell Line, Tumor (PMID 31563593)
- Cisplatin results in increased negative regulation of cell population proliferation, in Hep G2 Cells (PMID 18695907, 32634519)
- Cisplatin results in increased negative regulation of cell population proliferation, in Neural Stem Cells, Cell Line, Tumor (PMID 30871063)
- Cisplatin results in increased negative regulation of cell population proliferation, in Stomach, Cell Line, Tumor, Heterografts (PMID 25987058)
- Cisplatin results in increased negative regulation of cell population proliferation, in Lung, Cell Line, Tumor (PMID 33148531, 37689368)
- Cisplatin results in increased negative regulation of cell population proliferation, in MCF-7 Cells (PMID 34157415)
- Cisplatin results in increased negative regulation of cell population proliferation, in Bronchi, Neuroendocrine Cells, Cell Line, Tumor (PMID 33785417)
- Cisplatin results in increased negative regulation of cell population proliferation, in Lymphoid Progenitor Cells, Cell Line, Tumor (PMID 34196753)
- Cisplatin results in increased negative regulation of cell population proliferation, in Urinary Bladder, Cell Line, Tumor (PMID 34291863)
- Cisplatin results in increased negative regulation of cell population proliferation, in Bone and Bones, Cell Line, Tumor (PMID 34524571)
- Cisplatin results in increased negative regulation of cell population proliferation, in Stomach, Cell Line, Tumor (PMID 34826200)
- Cisplatin results in increased negative regulation of cell population proliferation, in Colon, Cell Line, Tumor (PMID 34822033)
- Cisplatin results in increased negative regulation of cell population proliferation, in Nasopharynx, Cell Line, Tumor (PMID 34858524)
- cordycepin promotes the reaction [Cisplatin results in increased negative regulation of cell population proliferation], in Nasopharynx, Cell Line, Tumor (PMID 34858524)
- [cordycepin results in increased susceptibility to Cisplatin] which results in increased negative regulation of cell population proliferation, in Nasopharynx, Cell Line, Tumor (PMID 34858524)
- CP-673,451 promotes the reaction [Cisplatin results in increased negative regulation of cell population proliferation], in A549 Cells (PMID 29857117)
- demethoxycurcumin promotes the reaction [Cisplatin results in increased negative regulation of cell population proliferation], in Urinary Bladder, Cell Line, Tumor (PMID 34291863)
- [Doxorubicin results in decreased response to doxorubicin] inhibits the reaction [Cisplatin results in increased negative regulation of cell population proliferation], in Intestine, Large, Cell Line, Tumor (PMID 31563593)
- fangchinoline promotes the reaction [Cisplatin results in increased negative regulation of cell population proliferation], in Lung, Cell Line, Tumor (PMID 37689368)
- [geraniol results in increased susceptibility to Cisplatin] which results in increased negative regulation of cell population proliferation, in PC-3 Cells (PMID 21371438)
- HDAC6 protein inhibits the reaction [Cisplatin results in increased negative regulation of cell population proliferation], in Bone and Bones, Cell Line, Tumor (PMID 34524571)
- HMGN5 protein inhibits the reaction [Cisplatin results in increased negative regulation of cell population proliferation], in Esophagus, Epithelial Cells, Cell Line, Tumor (PMID 28914995)
- N-(oxo-5,6-dihydrophenanthridin-2-yl)-N,N-dimethylacetamide hydrochloride promotes the reaction [Cisplatin results in increased negative regulation of cell population proliferation], in Hep G2 Cells (PMID 18695907)
- [palbociclib co-treated with Cisplatin] results in increased negative regulation of cell population proliferation, in Urinary Bladder, Cell Line, Tumor (PMID 26318986)
- RASAL2 protein inhibits the reaction [Cisplatin results in increased negative regulation of cell population proliferation], in Stomach, Cell Line, Tumor (PMID 34826200)
- Resveratrol promotes the reaction [Cisplatin affects negative regulation of cell population proliferation], in Skin, Cell Line, Tumor (PMID 24196280)
- ricolinostat promotes the reaction [Cisplatin results in increased negative regulation of cell population proliferation], in Bone and Bones, Cell Line, Tumor (PMID 34524571)
- TP53 protein inhibits the reaction [Cisplatin results in increased negative regulation of cell population proliferation], in HCT116 Cells (PMID 34822033)
- trigonelline promotes the reaction [Cisplatin results in increased negative regulation of cell population proliferation], in Lung, Cell Line, Tumor (PMID 33148531)
- USP39 protein inhibits the reaction [Cisplatin results in increased negative regulation of cell population proliferation], in Colon, Cell Line, Tumor (PMID 34822033)
- USP39 protein inhibits the reaction [TP53 protein inhibits the reaction [Cisplatin results in increased negative regulation of cell population proliferation]], in HCT116 Cells (PMID 34822033)
- Cisplatin results in increased negative regulation of glutathione biosynthetic process, in Lung, Cell Line, Tumor, A549 Cells (PMID 33520990)
- [cordycepin co-treated with Cisplatin] results in increased negative regulation of glutathione biosynthetic process, in Lung, Cell Line, Tumor, A549 Cells (PMID 33520990)
- [[cordycepin co-treated with Cisplatin] results in increased negative regulation of glutathione biosynthetic process] which results in increased susceptibility to Cisplatin, in Lung, Cell Line, Tumor (PMID 33520990)
- cordycepin promotes the reaction [Cisplatin results in increased negative regulation of glutathione biosynthetic process], in Lung, Cell Line, Tumor, A549 Cells (PMID 33520990)
- Cisplatin results in increased negative regulation of glutathione peroxidase activity, in Kidney, HEK293 Cells (PMID 22271272)
- Cisplatin results in increased negative regulation of glutathione peroxidase activity, in Kidney Tubules, Proximal, Epithelial Cells, Cell Line, Transformed (PMID 27722009)
- Emodin promotes the reaction [Cisplatin results in increased negative regulation of glutathione peroxidase activity], in Kidney, HEK293 Cells (PMID 22271272)
- N-(oxo-5,6-dihydrophenanthridin-2-yl)-N,N-dimethylacetamide hydrochloride inhibits the reaction [Cisplatin results in increased negative regulation of glutathione peroxidase activity], in Kidney Tubules, Proximal, Epithelial Cells, Cell Line, Transformed (PMID 27722009)
- SIRT3 protein promotes the reaction [N-(oxo-5,6-dihydrophenanthridin-2-yl)-N,N-dimethylacetamide hydrochloride inhibits the reaction [Cisplatin results in increased negative regulation of glutathione peroxidase activity]], in Kidney Tubules, Proximal, Epithelial Cells, Cell Line, Transformed (PMID 27722009)
- Cisplatin results in increased negative regulation of mitochondrial membrane potential, in Stomach, Cell Line, Tumor (PMID 37704181)
- Cisplatin results in increased negative regulation of mitochondrial membrane potential, in Stomach, Pancreas, Cell Line, Tumor (PMID 37704181)
- Cisplatin results in increased negative regulation of mitochondrial membrane potential, in Kidney Tubules, Proximal, Cell Line, Mitochondria (PMID 38462020)
- [trigonelline co-treated with Cisplatin] results in increased negative regulation of mitochondrial membrane potential, in Lung, Cell Line, Tumor (PMID 33148531)
- [Arsenic Trioxide co-treated with Cisplatin] results in increased negative regulation of mitotic cell cycle, in K562 Cells (PMID 29944906)
- [Arsenic Trioxide co-treated with Cisplatin] results in increased negative regulation of mitotic cell cycle, in Blood, Cell Line, Tumor (PMID 29944906)
- Cisplatin results in increased negative regulation of mitotic cell cycle, in Ovary, Cell Line, Tumor (PMID 24994473)
- Cisplatin results in increased negative regulation of mitotic cell cycle, in Epithelial Cells, Cell Line, Tumor (PMID 19548002)
- Cisplatin results in increased negative regulation of mitotic cell cycle, in HeLa Cells (PMID 26201060, 31303961)
- Cisplatin results in increased negative regulation of mitotic cell cycle, in Cervix Uteri, Cell Line, Tumor (PMID 26201060)
- Cisplatin results in increased negative regulation of mitotic cell cycle, in Hep G2 Cells (PMID 24799992)
- Cisplatin results in increased negative regulation of mitotic cell cycle, in Lung, Cell Line, Tumor (PMID 25776512, 25979647)
- Cisplatin results in increased negative regulation of mitotic cell cycle, in HL-60 Cells (PMID 27594783)
- Cisplatin results in increased negative regulation of mitotic cell cycle, in Cervix Uteri, Cell Line, Transformed (PMID 31303961)
- Cisplatin results in increased negative regulation of mitotic cell cycle, in HT29 Cells (PMID 18468580)
- Cisplatin results in increased negative regulation of mitotic cell cycle, in A549 Cells (PMID 32562082)
- Cisplatin results in increased negative regulation of mitotic cell cycle, in Colon, Cell Line, Tumor (PMID 34822033)
- ERCC2 protein inhibits the reaction [[ERCC2 gene mutant form results in increased susceptibility to Cisplatin] which results in increased negative regulation of mitotic cell cycle], in CHO Cells (PMID 28027876)
- ERCC2 SNP inhibits the reaction [[ERCC2 gene mutant form results in increased susceptibility to Cisplatin] which results in increased negative regulation of mitotic cell cycle], in CHO Cells (PMID 28027876)
- [Gefitinib co-treated with Cisplatin] results in increased negative regulation of mitotic cell cycle, in Lung, Cell Line, Tumor (PMID 25979647)
- Melatonin affects the reaction [Cisplatin results in increased negative regulation of mitotic cell cycle], in Hep G2 Cells (PMID 24799992)
- [NEAT1 protein affects the susceptibility to Cisplatin] which affects negative regulation of mitotic cell cycle, in A549 Cells (PMID 30291867)
- [Quercetin co-treated with Cisplatin] results in increased negative regulation of mitotic cell cycle, in Pleural Cavity, Cell Line, Tumor (PMID 27514524)
- [SND1 mutant form results in increased susceptibility to Cisplatin] which results in increased negative regulation of mitotic cell cycle, in Lung, Cell Line, Tumor (PMID 25940438)
- TP53 protein promotes the reaction [Cisplatin results in increased negative regulation of mitotic cell cycle], in Epithelial Cells, Cell Line, Tumor (PMID 19548002)
- USP39 protein inhibits the reaction [Cisplatin results in increased negative regulation of mitotic cell cycle], in Colon, Cell Line, Tumor (PMID 34822033)
- [N-(oxo-5,6-dihydrophenanthridin-2-yl)-N,N-dimethylacetamide hydrochloride affects the susceptibility to Cisplatin] which results in increased negative regulation of necrotic cell death, in Kidney Tubules, Proximal, Epithelial Cells, Cell Line, Transformed (PMID 27722009)
- [SIRT3 protein affects the susceptibility to Cisplatin] which results in increased negative regulation of necrotic cell death, in Kidney Tubules, Proximal, Epithelial Cells, Cell Line, Transformed (PMID 27722009)
- SIRT3 protein promotes the reaction [[N-(oxo-5,6-dihydrophenanthridin-2-yl)-N,N-dimethylacetamide hydrochloride affects the susceptibility to Cisplatin] which results in increased negative regulation of necrotic cell death], in Kidney Tubules, Proximal, Epithelial Cells, Cell Line, Transformed (PMID 27722009)
- [MIR1246 mRNA results in decreased susceptibility to Cisplatin] which results in increased negative regulation of stem cell differentiation, in A549 Cells (PMID 35894553)
- Cisplatin results in increased negative regulation of superoxide dismutase activity, in Kidney, HEK293 Cells (PMID 22271272)
- Cisplatin results in increased negative regulation of superoxide dismutase activity, in Kidney Tubules, Proximal, Epithelial Cells, Cell Line, Transformed (PMID 27722009)
- Cisplatin results in increased negative regulation of superoxide dismutase activity, in Kidney Tubules, Proximal, Cell Line (PMID 38462020)
- Emodin promotes the reaction [Cisplatin results in increased negative regulation of superoxide dismutase activity], in Kidney, HEK293 Cells (PMID 22271272)
- N-(oxo-5,6-dihydrophenanthridin-2-yl)-N,N-dimethylacetamide hydrochloride inhibits the reaction [Cisplatin results in increased negative regulation of superoxide dismutase activity], in Kidney Tubules, Proximal, Epithelial Cells, Cell Line, Transformed (PMID 27722009)
- SIRT3 protein promotes the reaction [N-(oxo-5,6-dihydrophenanthridin-2-yl)-N,N-dimethylacetamide hydrochloride inhibits the reaction [Cisplatin results in increased negative regulation of superoxide dismutase activity]], in Kidney Tubules, Proximal, Epithelial Cells, Cell Line, Transformed (PMID 27722009)
- [Omeprazole results in increased susceptibility to Cisplatin] which affects pantothenate metabolic process, in A549 Cells (PMID 35447140)
- [[Omeprazole results in increased susceptibility to Cisplatin] which affects pantothenate metabolic process] which affects the abundance of 4'-phosphopantetheine, in A549 Cells (PMID 35447140)
- [Betulinic Acid analog binds to Cisplatin] which results in increased peptidase activator activity involved in apoptotic process, in Neuroglia, Cell Line, Tumor (PMID 31586452)
- Cisplatin results in increased peptidase activator activity involved in apoptotic process, in Neuroglia, Cell Line, Tumor (PMID 31586452)
- benzyloxycarbonyl-valyl-alanyl-aspartyl-fluoromethane inhibits the reaction [Cisplatin results in increased phosphatidylserine exposure on apoptotic cell surface], in Kidney Tubules, Proximal, Cell Line, Tumor (PMID 17097791)
- Cisplatin results in increased phosphatidylserine exposure on apoptotic cell surface, in Kidney Tubules, Proximal, Cell Line, Tumor (PMID 17097791)
- ACE2 protein inhibits the reaction [Cisplatin results in increased positive regulation of apoptotic process], in Cell Line, Tumor, Ovary (PMID 35622184)
- AIFM2 protein promotes the reaction [[Cisplatin co-treated with jinfukang] results in increased positive regulation of apoptotic process], in Lung, Cell Line, Tumor (PMID 27392435)
- AIFM2 protein promotes the reaction [Cisplatin results in increased positive regulation of apoptotic process], in Lung, Cell Line, Tumor (PMID 27392435)
- andrographolide promotes the reaction [Cisplatin results in increased positive regulation of apoptotic process], in Colon, Cell Line, Tumor (PMID 24563380)
- BAX protein affects the reaction [andrographolide promotes the reaction [Cisplatin results in increased positive regulation of apoptotic process]], in Colon, Cell Line, Tumor (PMID 24563380)
- CAV1 protein promotes the reaction [Cisplatin results in increased positive regulation of apoptotic process], in Cell Line, Tumor, Ovary (PMID 35622184)
- CDKN1A protein promotes the reaction [Cisplatin results in increased positive regulation of apoptotic process], in Larynx, Epithelial Cells, Cell Line, Tumor (PMID 18483502)
- [cerous chloride co-treated with Cisplatin] results in increased positive regulation of apoptotic process, in MDA-MB-231 Cells (PMID 38253231)
- [Chlorpyrifos co-treated with decamethrin co-treated with polymarcine co-treated with Glyphosate] inhibits the reaction [Cisplatin results in increased positive regulation of apoptotic process], in Neuroglia, Cell Line, Tumor (PMID 32800223)
- [Cisplatin co-treated with Deoxyglucose] results in increased positive regulation of apoptotic process, in Cell Line, Tumor (PMID 23041229)
- [Cisplatin co-treated with jinfukang] results in increased positive regulation of apoptotic process, in Lung, Cell Line, Tumor (PMID 27392435)
- Cisplatin promotes the reaction [CP-673,451 results in increased positive regulation of apoptotic process], in A549 Cells (PMID 29857117)
- Cisplatin promotes the reaction [jinfukang results in increased positive regulation of apoptotic process], in Lung, Cell Line, Tumor (PMID 27392435)
